Pathway: glycine biosynthesis
Organism: Neisseria meningitidis serogroup C / serotype 2a (strain ATCC 700532 / DSM 15464 / FAM18)

Class: Amino-acid biosynthesis

Sub-pathway: glycine from L-serine
Step 1 of 1: Serine hydroxymethyltransferase, gene glyA (NMC1017), UniProt Q9XAZ1, EC 2.1.2.1
  (6R)-5,10-methylene-5,6,7,8-tetrahydrofolate + glycine + H2O = (6S)-5,6,7,8-tetrahydrofolate + L-serine [RHEA:15481]
  Cofactors: pyridoxal 5'-phosphate
  Location: Cytoplasm
  Function: Catalyzes the reversible interconversion of serine and glycine with tetrahydrofolate (THF) serving as the one-carbon carrier. This reaction serves as the major source of one-carbon groups required for the biosynthesis of purines, thymidylate, methionine, and other important biomolecules. Also exhibits THF-independent aldolase activity toward beta-hydroxyamino acids, producing glycine and aldehydes, via a retro-aldol mechanism.
  Evidence for the pathway: by sequence model
